HypE-Proteins (cpd36249) in ModelSEED biochemistry

formula C3H6NO2RS, charge 0; SMILES *[NH2+][C@@H](CS)C(=O)[O-]

Synonyms: C-terminal L-cysteine; C-terminal L-cysteinyl residue; C-terminal L-cysteinyl(1-) residue; HypE protein; a HypE [NiFe]-hydrogenase maturation protein; a [protein] C-terminal L-cysteine

MetaCyc C-terminal-L-Cysteine, HypE-Proteins; ChEBI 76913

Consumed in:
- O-Carbamoyladenylate + HypE-Proteins <=> AMP + H+ + HypE-S-carboxamide (rxn44272)
- H2O + ATP + Carbamoylphosphate + HypE-Proteins <=> Phosphate + PPi + AMP + H+ + HypE-S-carboxamide (rxn44459, EC 6.1.2.-)